Pathway figure: Interaction network of proteins involved in cancer, immune system, and signal transduction pathways
Paper: Marek’s Disease Virus Regulates the Ubiquitylome of Chicken CD4+ T Cells to Promote Tumorigenesis. Xiaolu Zhou, et al. Int J Mol Sci. 2019 May;20(9):2089. PMC6539122, F7
Possible Homo sapiens genes, matched automatically to the figure's text: DDX5, SDC4, NCOR1, PGAM1, BMP2K, DDB1, UBE3A, CHD4, MSN, DNMT3A, TPR, ARHGEF6, SIN3A, ETV6, CDK1, SCIN, ILK, RPS6KA5, TCF7, HK1, GNA13, CTBP1, DUSP1, CAMK2D, SLC9A1, APAF1, CCR7, CXCR4, CAMK2G, HDAC1, ETS1, PRKCB, JUN, PTPN6, PLCG1, RASA3, RUVBL1, PIP4K2A, MAP3K2, IL18, CD247, ARPC4, RAF1, PTPRC, MYH9, SSB, VDAC3, YWHAB, MAPK14, MYC, ADCY5, PDPK1, CASP8, TAP1, DOCK2, ATP2A2, GAPDH, BID, CD81, PRDX1, ARPC2, NCF4, CTSB, DAPP1, ATP2A3, ACVR1, PRKD3, RPS6KA1, RPS6KA3, MAP3K5, KSR1, MTMR1, PDE3B, RASA2, MAPK8, CDC42, SYK, CSF1R, VAV2, GNAI2, PIK3CG, STAT3, CDK6, PRKACB, CHUK, USP7, TRAF2, GNA11, GNB1, YWHAG, DVL3, STAT5B, HSP90AA1, SNRPD1, MYH10, CDC34, ADA, ARPC1B, EEF1D, POLR2B, PSMD13, PSMD12, AGPAT4, DTX3L, PSMC5, PSMC6, PSMD1, AGPAT1, BRAP, PSMC3, PSMD2, ZAP70, BTK, ITGB2, CYBB, VDAC2, INPP5D, IRAK4, MAP2K3, SKP1, CTNND1, HSPA2

Caption: Interaction network of proteins involved in cancer, immune system, and signal transduction pathways. Red indicates upregulated ubiquitination; blue indicates downregulated ubiquitination; yellow indicates simultaneous up- and downregulated ubiquitination at different Lys sites in the CALM protein. Proteins involved in the cancer pathway are encircled by green, proteins associated with the immune system are encircled by purple, and signal transduction proteins are encircled by orange. Proteins involved in two or three pathways are indicated by multiple colored circles. The gray line between two proteins represents interaction. The numbers on the right of the gradient color bars indicates alteration folds, and minus means downregulation; the darker the color (red or blue) of the rectangle, the larger the fold of the ubiquitination alteration (up- or downregulation).
